Organism: Bacillus pumilus (strain SAFR-032)

Sub-pathway: 1-deoxy-D-xylulose 5-phosphate from D-glyceraldehyde 3-phosphate and pyruvate
Step 1 of 1: 1-deoxy-D-xylulose-5-phosphate synthase, gene dxs (BPUM_2159), UniProt A8FF11, EC 2.2.1.7
  D-glyceraldehyde 3-phosphate + pyruvate + H(+) = 1-deoxy-D-xylulose 5-phosphate + CO2 [RHEA:12605]
  Cofactors: Mg(2+), thiamine diphosphate
  Evidence for the pathway: by sequence model

Pathway: 1-deoxy-D-xylulose 5-phosphate biosynthesis (metabolic intermediate biosynthesis) in Bacillus pumilus (strain SAFR-032).
